Organism: Brucella ovis (strain ATCC 25840 / 63/290 / NCTC 10512)

Member: Phosphatidylglycerol--prolipoprotein diacylglyceryl transferase, gene lgt (BOV_1477), UniProt A5VRQ8, EC 2.5.1.145
  L-cysteinyl-[prolipoprotein] + a 1,2-diacyl-sn-glycero-3-phospho-(1'-sn-glycerol) = an S-1,2-diacyl-sn-glyceryl-L-cysteinyl-[prolipoprotein] + sn-glycerol 1-phosphate + H(+) [RHEA:56712]
  Location: Cell inner membrane; Multi-pass membrane protein
  Evidence for the pathway: by sequence model

Pathway: lipoprotein biosynthesis (diacylglyceryl transfer) (protein modification) in Brucella ovis (strain ATCC 25840 / 63/290 / NCTC 10512).
